Relations of Homo sapiens SHC1P1 in Comparative Toxicogenomics Database, through Pathway Commons

SHC1P1 is affected by isotretinoin [PMID 20436886].